Category: PTN
Organism: Homo sapiens
Source: CellChatDB, pathway

Members (8):
ALK, NCL, PTN, PTPRZ1, SDC1, SDC2, SDC3, SDC4